Pathway figure: Schematic drawing of the signal transduction pathways involved in human gingival fibroblast (HGF) migration including the possible effects of nicotine on these pathways
Paper: Nicotine inhibits human gingival fibroblast migration via modulation of Rac signalling pathways. Yiyu Fang, et al. J Clin Periodontol. ;32(12):1200-1207. PMC2862378, F4

Caption: Schematic drawing of the signal transduction pathways involved in human gingival fibroblast (HGF) migration including the possible effects of nicotine on these pathways. The small guanosine triphosphate (GTP)ase, Rac, becomes activated when a GTP is bound to the protein. The GTP-Rac activates p21-activated kinases (PAK 1/2). PAK can also be activated by pathways independent of Rac (other kinases). Activated PAK1/2 signals through other proteins including myosin light chain kinase (MLCK), myosin I heavy chain (MHC), myosin II heavy chain (MIIHC), and desmin to regulate actin re-organization and cell migration. Rac can also activate the Wiskott–Aldrich syndrome protein (WASP) and vasodilator-stimulated phosphoprotein (VASP) family. Signals from these proteins integrate into the Arp2/3 complex that increases actin polymerization. The cell–matrix interactions through integrins are partially regulated by mitogen-activated protein kinases (MAPKs) to regulate actin cytoskeleton and cell adhesion and motility. The activated p44/42 MAPK proteins are also named the extracellular-regulated kinase (erk 1 and 2). The current data showed that nicotine changed Rac activation patterns but increased PAK1/2 and erk1/2. We hypothesize that the increased erk1/2 activation may increase cell adhesion and decrease cell migration. Nicotine also appears to increase PAK1/2 activation through a Rac-independent pathway that has not been identified.
